Kinetic measurements of one enzymatic reaction
Rubrivivax gelatinosus: carotenoid 1,2-hydratase (EC 4.2.1.131), crtC (P95619). Source: Heterologous expression, purification, and enzymatic characterization of the acyclic carotenoid 1,2-hydratase from Rubrivivax gelatinosus (PMID 12745254).
  forward direction; rate law Michaelis-Menten; recombinant; pH 7.8, 28 °C; Vmax 2.167e-10 mol s^-1 g^-1, Km(1-Hydroxyneurosporene) 3.68e-05 M, Vmax/Km(1-Hydroxyneurosporene) 0.05833 l g^-1 s^-1, concentration(1-Hydroxyneurosporene) 2e-06 to 4e-05 M

Reaction: H2O + 1-Hydroxyneurosporene <-> 1,1'-Dihydroxylycopene (SABIO-RK)